Organism: Homo sapiens
Source: OmniPath curated transcription factor targets

Targets, with the resources that list them (13):
- ASS1 (argininosuccinate synthase 1): CollecTRI, DoRothEA, TRRUST; PMID 19934275
- ATP1A3 (ATPase Na+/K+ transporting subunit alpha 3): CollecTRI, ExTRI, PAZAR; PMID 24219545, 15462673
- BIRC5 (baculoviral IAP repeat containing 5): CollecTRI, DoRothEA, TRRUST; PMID 22334592
- CCND1 (cyclin D1): CollecTRI, DoRothEA, ExTRI, HOCOMOCO, NTNU.Curated, RegNetwork, TRED, TRRUST; PMID 20435036, 22334592
- ERBB2 (erb-b2 receptor tyrosine kinase 2): CollecTRI, DoRothEA, ReMap, TRRUST; PMID 22553354
- FGFR3 (fibroblast growth factor receptor 3): CollecTRI, DoRothEA, TRRUST; PMID 22334592
- HBEGF (heparin binding EGF like growth factor): PAZAR; PMID 14764442
- KDR (kinase insert domain receptor): CollecTRI, DoRothEA, DoRothEA-A, ExTRI, HTRI, HTRIdb, TRRUST; PMID 16574784, 16678129
- MAOB (monoamine oxidase B): CollecTRI, DoRothEA, ExTRI, NTNU.Curated, SIGNOR, TRRUST; PMID 11259630, 15279563
- NFKB1 (nuclear factor kappa B subunit 1): CollecTRI, DoRothEA, TRRUST; PMID 20538607
- PDE6B (phosphodiesterase 6B): CollecTRI, DoRothEA, RegNetwork, TRED, TRRUST; PMID 11438531
- RELA (RELA proto-oncogene, NF-kB subunit): CollecTRI, DoRothEA, TRRUST; PMID 20538607
- YY1 (YY1 transcription factor): CollecTRI, DoRothEA, ReMap, TRRUST; PMID 22553354

Transcription factor: SP4 (Sp4 transcription factor)
